Organism: Pseudomonas aeruginosa PAO1
Source: PAMDB

## Proteins
3-isopropylmalate dehydratase large subunit (leuC, PA3121); Malate synthase G (glcB, PA0482)

## Metabolites
L-Malic acid; Coenzyme A; NADH; Isocitric acid; Water; Oxalacetic acid; Succinic acid; Hydrogen Ion; cis-Aconitic acid; Citric acid; NAD; Glyoxylic acid; Acetyl-CoA

Pathway: Secondary Metabolites: Glyoxylate cycle